FANK1: pathway-derived functional interactions
Reactome functional interaction network. Organism: Homo sapiens.

- FANK1 is acted on by [expression control] BCL3, BRCA1, CTCF, EGR1, EP300, ESR1, FOS, FOXA1, GATA2, HDAC2, IRF1, IRF3, JUN, KAT2A, NFE2, NFKB1, PPARGC1A, RXRA, SREBF1, STAT1, STAT3, SUPT20H, TRIM28.